Proposed pathways influencing adiposity in C
Fat synthesis and adiposity regulation in Caenorhabditis elegans. Jennifer L. Watts. Trends Endocrinol Metab. ;20(2):58-65. PMC2665873, F2

Proposed pathways influencing adiposity in C. elegans. Sensory neurons secrete (a) serotonin, (b) insulin and (c) TGF-β in response to nutritional cues. These signals are perceived by receptors (blue boxes), and signals are transduced by kinases and other signaling pathways (grey boxes). At least four transcription factors (pink ovals), in addition to the transcriptional mediator MDT-15 (green), are required for efficient transcription of the Δ9 desaturase genes fat-5, fat-6 and fat-7. These and other fat-synthesis genes (purple boxes) promote fat storage, whereas expression of genes encoding β-oxidation enzymes in mitochondria (brown oval) promote increased fat oxidation, culminating in decreased fat stores. Experiments performed to determine the downstream pathway from serotonin used exogenous serotonin. Abbreviations: TGF-β, transforming growth factor-β; SREBP, sterol regulatory element-βinding protein; GPCR, G-protein-coupled receptor; TF, transcription factor; NHR, nuclear hormone receptor.

Candidate Caenorhabditis elegans genes, from OCR of the figure and alias matching: daf-7, daf-4, daf-1, daf-2, mod-1, daf-3, mdt-15, ser-6, sbp-1, nhr-49, nhr-80, fat-5, fat-6, fat-7, acs-2, kat-1
